# MYO10 (myosin X)

Organism: Homo sapiens
Source: PhosphoSitePlus regulatory sites

Modified sites with a known effect (2):
- S1062 phosphorylation: PSVQDSGsLHNSSSG | function: protein degradation; ubiquitination | process: carcinogenesis, inhibited; chromatin organization, altered; apoptosis, induced | PMID 37200188
- S1066 phosphorylation: DSGSLHNsSSGESTY | function: protein degradation; ubiquitination | process: cell cycle regulation; carcinogenesis, inhibited; chromatin organization, altered; apoptosis, induced | PMID 37200188

Protein type: Motility/polarity/chemotaxis; Motor
UniProt: Q9HD67
